L-alanyl-L-lysine(out) + H(+)(out) = L-alanyl-L-lysine(in) + H(+)(in)
Rhea reaction RHEA:72611

Left side:
- L-alanyl-L-lysine [Ala-Lys(1+)] (outside): CHEBI:192470; formula C9H20N3O3, charge 1; SMILES C[C@H]([NH3+])C(=O)N[C@@H](CCCC[NH3+])C(=O)[O-]
- H(+) [hydron] (outside): CHEBI:15378; formula H, charge 1; SMILES [H+]
Right side:
- L-alanyl-L-lysine [Ala-Lys(1+)] (inside): CHEBI:192470; formula C9H20N3O3, charge 1; SMILES C[C@H]([NH3+])C(=O)N[C@@H](CCCC[NH3+])C(=O)[O-]
- H(+) [hydron] (inside): CHEBI:15378; formula H, charge 1; SMILES [H+]
Reaction SMILES (left to right): C[C@H]([NH3+])C(=O)N[C@@H](CCCC[NH3+])C(=O)[O-].[H+]>>C[C@H]([NH3+])C(=O)N[C@@H](CCCC[NH3+])C(=O)[O-].[H+]
Status: approved, transport across a membrane, chemically balanced.
Specific form of: a dipeptide(out) + H(+)(out) = a dipeptide(in) + H(+)(in) (RHEA:64392)

Enzymes curated in Swiss-Prot (5 proteins, 5 organisms):
- Homo sapiens (Human): SLC15A1, Solute carrier family 15 member 1 (P46059; physiological direction left-to-right; experimental; PMID:8914574)
- Oryctolagus cuniculus (Rabbit): SLC15A1, Solute carrier family 15 member 1 (P36836; physiological direction left-to-right; experimental; PMID:8139693, PMID:9051570)
- Canis lupus familiaris (Dog) (Canis familiaris): SLC15A1, Solute carrier family 15 member 1 (Q8WMX5; physiological direction left-to-right; by similarity)
- Mus musculus (Mouse): Slc15a1, Solute carrier family 15 member 1 (Q9JIP7; physiological direction left-to-right; by similarity)
- Rattus norvegicus (Rat): Slc15a1, Solute carrier family 15 member 1 (P51574; physiological direction left-to-right; by similarity)

Literature: PMID:9755050
